Pathway figure: Beyond the redox imbalance: oxidative stress contributes to an impaired GLUT3 modulation in Huntington's disease
Paper: Beyond the redox imbalance: oxidative stress contributes to an impaired GLUT3 modulation in Huntington's disease. Adriana Covarrubias-Pinto, et al. Free Radic Biol Med. ;89:1085-1096. PMC4840472, F8
Candidate Homo sapiens genes, from OCR of the figure and alias matching: PYCARD, SLC2A1, SLC2A3, SLC23A2, GRIN2B, GRIN2C, SLC16A7, GRIN3A, GRIN2A, GRIN2D, GRIN1, GRIN3B

Caption: (a) During corticostriatal pathway activation glutamate is released into the synaptic cleft. Astrocytes surrounding the synaptic cleft take up glutamate, which stimulates lactate and ascorbic acid release from these cells. Neuronal cells uptake ascorbic acid via the neuronal ascorbic acid transporter, SVCT2. Intracellular ascorbic acid is utilised to maintain the redox balance within neurons. Synaptic activity produces ROS that are reduced by ascorbic acid. Ascorbic acid also inhibits glucose uptake via specific GLUT3 inhibition and stimulates lactate transport. (b) Ascorbic acid release from astrocytes and ascorbic acid uptake is impaired in HD, promoting a decrease in neuronal intracellular ascorbic acid concentration and redox imbalance. Ascorbic acid is sequestered to act more as an antioxidant molecule than a metabolic modulator. Decreased GLUT3 expression at the plasma membrane in HD cells contributes to metabolic failure.
